PHYHD1, phytanoyl-CoA dioxygenase domain containing 1 (Homo sapiens)

Lipid-related gene in the LIPID MAPS Proteome Database (LMP006655). Gene ID 254295. UniProt Q5SRE7.

Synonyms: -
Alternate names: phytanoyl-CoA dioxygenase domain-containing protein 1
Map Location: 9q34.11
EC Number: 1.-.-.-
GO function: dioxygenase activity (IEA); metal ion binding (IEA)
Domains: Phytanoyl-CoA dioxygenase